Curated chemical-gene interactions, Comparative Toxicogenomics Database (part 2 of 110)
Organism: Homo sapiens

- [NOG protein co-treated with methylmercuric chloride co-treated with the compound co-treated with 4-(5-benzo(1,3)dioxol-5-yl-4-pyridin-2-yl-1H-imidazol-2-yl)benzamide] results in increased expression of ACTC1 mRNA (PMID 27188386)
- [NOG protein co-treated with p-Chloromercuribenzoic Acid co-treated with the compound co-treated with 4-(5-benzo(1,3)dioxol-5-yl-4-pyridin-2-yl-1H-imidazol-2-yl)benzamide] results in increased expression of ACTC1 mRNA (PMID 27188386)
- [NOG protein co-treated with Valproic Acid co-treated with the compound co-treated with 4-(5-benzo(1,3)dioxol-5-yl-4-pyridin-2-yl-1H-imidazol-2-yl)benzamide] results in decreased expression of ACTC1 mRNA (PMID 27188386)
- [NOG protein co-treated with mercuric bromide co-treated with the compound co-treated with 4-(5-benzo(1,3)dioxol-5-yl-4-pyridin-2-yl-1H-imidazol-2-yl)benzamide] results in increased expression of ACTG2 mRNA (PMID 27188386)
- [NOG protein co-treated with Phenylmercuric Acetate co-treated with the compound co-treated with 4-(5-benzo(1,3)dioxol-5-yl-4-pyridin-2-yl-1H-imidazol-2-yl)benzamide] results in increased expression of ACTG2 mRNA (PMID 27188386)
- [NOG protein co-treated with entinostat co-treated with the compound co-treated with 4-(5-benzo(1,3)dioxol-5-yl-4-pyridin-2-yl-1H-imidazol-2-yl)benzamide] results in increased expression of ACTL6B mRNA (PMID 27188386)
- [NOG protein co-treated with Phenylmercuric Acetate co-treated with the compound co-treated with 4-(5-benzo(1,3)dioxol-5-yl-4-pyridin-2-yl-1H-imidazol-2-yl)benzamide] results in decreased expression of ACTMAP mRNA (PMID 27188386)
- [NOG protein co-treated with methylmercuric chloride co-treated with the compound co-treated with 4-(5-benzo(1,3)dioxol-5-yl-4-pyridin-2-yl-1H-imidazol-2-yl)benzamide] results in increased expression of ACTN1 mRNA (PMID 27188386)
- [NOG protein co-treated with Phenylmercuric Acetate co-treated with the compound co-treated with 4-(5-benzo(1,3)dioxol-5-yl-4-pyridin-2-yl-1H-imidazol-2-yl)benzamide] results in increased expression of ACTN1 mRNA (PMID 27188386)
- [NOG protein co-treated with mercuric bromide co-treated with the compound co-treated with 4-(5-benzo(1,3)dioxol-5-yl-4-pyridin-2-yl-1H-imidazol-2-yl)benzamide] results in decreased expression of ACTN3 mRNA (PMID 27188386)
- [NOG protein co-treated with Phenylmercuric Acetate co-treated with the compound co-treated with 4-(5-benzo(1,3)dioxol-5-yl-4-pyridin-2-yl-1H-imidazol-2-yl)benzamide] results in decreased expression of ACTN3 mRNA (PMID 27188386)
- [NOG protein co-treated with trichostatin A co-treated with the compound co-treated with 4-(5-benzo(1,3)dioxol-5-yl-4-pyridin-2-yl-1H-imidazol-2-yl)benzamide] results in decreased expression of ACTN3 mRNA (PMID 27188386)
- [NOG protein co-treated with Valproic Acid co-treated with the compound co-treated with 4-(5-benzo(1,3)dioxol-5-yl-4-pyridin-2-yl-1H-imidazol-2-yl)benzamide] results in decreased expression of ACTN3 mRNA (PMID 27188386)
- [NOG protein co-treated with Valproic Acid co-treated with the compound co-treated with 4-(5-benzo(1,3)dioxol-5-yl-4-pyridin-2-yl-1H-imidazol-2-yl)benzamide] results in decreased expression of ACTR3 mRNA (PMID 27188386)
- [NOG protein co-treated with Phenylmercuric Acetate co-treated with the compound co-treated with 4-(5-benzo(1,3)dioxol-5-yl-4-pyridin-2-yl-1H-imidazol-2-yl)benzamide] results in decreased expression of ACVR2B mRNA (PMID 27188386)
- [NOG protein co-treated with belinostat co-treated with the compound co-treated with 4-(5-benzo(1,3)dioxol-5-yl-4-pyridin-2-yl-1H-imidazol-2-yl)benzamide] results in decreased expression of ADA mRNA (PMID 27188386)
- [NOG protein co-treated with Panobinostat co-treated with the compound co-treated with 4-(5-benzo(1,3)dioxol-5-yl-4-pyridin-2-yl-1H-imidazol-2-yl)benzamide] results in decreased expression of ADA mRNA (PMID 27188386)
- [NOG protein co-treated with Phenylmercuric Acetate co-treated with the compound co-treated with 4-(5-benzo(1,3)dioxol-5-yl-4-pyridin-2-yl-1H-imidazol-2-yl)benzamide] results in decreased expression of ADA mRNA (PMID 27188386)
- [NOG protein co-treated with trichostatin A co-treated with the compound co-treated with 4-(5-benzo(1,3)dioxol-5-yl-4-pyridin-2-yl-1H-imidazol-2-yl)benzamide] results in decreased expression of ADA mRNA (PMID 27188386)
- [NOG protein co-treated with Valproic Acid co-treated with the compound co-treated with 4-(5-benzo(1,3)dioxol-5-yl-4-pyridin-2-yl-1H-imidazol-2-yl)benzamide] results in decreased expression of ADA mRNA (PMID 27188386)
- [NOG protein co-treated with Phenylmercuric Acetate co-treated with the compound co-treated with 4-(5-benzo(1,3)dioxol-5-yl-4-pyridin-2-yl-1H-imidazol-2-yl)benzamide] results in decreased expression of ADA2 mRNA (PMID 27188386)
- [NOG protein co-treated with Valproic Acid co-treated with the compound co-treated with 4-(5-benzo(1,3)dioxol-5-yl-4-pyridin-2-yl-1H-imidazol-2-yl)benzamide] results in decreased expression of ADA2 mRNA (PMID 27188386)
- [NOG protein co-treated with belinostat co-treated with the compound co-treated with 4-(5-benzo(1,3)dioxol-5-yl-4-pyridin-2-yl-1H-imidazol-2-yl)benzamide] results in decreased expression of ADAM12 mRNA (PMID 27188386)
- [NOG protein co-treated with entinostat co-treated with the compound co-treated with 4-(5-benzo(1,3)dioxol-5-yl-4-pyridin-2-yl-1H-imidazol-2-yl)benzamide] results in decreased expression of ADAM12 mRNA (PMID 27188386)
- [NOG protein co-treated with Panobinostat co-treated with the compound co-treated with 4-(5-benzo(1,3)dioxol-5-yl-4-pyridin-2-yl-1H-imidazol-2-yl)benzamide] results in decreased expression of ADAM12 mRNA (PMID 27188386)
- [NOG protein co-treated with trichostatin A co-treated with the compound co-treated with 4-(5-benzo(1,3)dioxol-5-yl-4-pyridin-2-yl-1H-imidazol-2-yl)benzamide] affects the expression of ADAM12 mRNA (PMID 27188386)
- [NOG protein co-treated with Panobinostat co-treated with the compound co-treated with 4-(5-benzo(1,3)dioxol-5-yl-4-pyridin-2-yl-1H-imidazol-2-yl)benzamide] results in decreased expression of ADAM22 mRNA (PMID 27188386)
- [NOG protein co-treated with Phenylmercuric Acetate co-treated with the compound co-treated with 4-(5-benzo(1,3)dioxol-5-yl-4-pyridin-2-yl-1H-imidazol-2-yl)benzamide] results in decreased expression of ADAM22 mRNA (PMID 27188386)
- [NOG protein co-treated with mercuric bromide co-treated with the compound co-treated with 4-(5-benzo(1,3)dioxol-5-yl-4-pyridin-2-yl-1H-imidazol-2-yl)benzamide] results in increased expression of ADAM28 mRNA (PMID 27188386)
- [NOG protein co-treated with Panobinostat co-treated with the compound co-treated with 4-(5-benzo(1,3)dioxol-5-yl-4-pyridin-2-yl-1H-imidazol-2-yl)benzamide] results in increased expression of ADAM28 mRNA (PMID 27188386)
- [NOG protein co-treated with p-Chloromercuribenzoic Acid co-treated with the compound co-treated with 4-(5-benzo(1,3)dioxol-5-yl-4-pyridin-2-yl-1H-imidazol-2-yl)benzamide] results in increased expression of ADAM28 mRNA (PMID 27188386)
- [NOG protein co-treated with Phenylmercuric Acetate co-treated with the compound co-treated with 4-(5-benzo(1,3)dioxol-5-yl-4-pyridin-2-yl-1H-imidazol-2-yl)benzamide] results in increased expression of ADAM28 mRNA (PMID 27188386)
- [NOG protein co-treated with mercuric bromide co-treated with the compound co-treated with 4-(5-benzo(1,3)dioxol-5-yl-4-pyridin-2-yl-1H-imidazol-2-yl)benzamide] results in increased expression of ADAM9 mRNA (PMID 27188386)
- [NOG protein co-treated with Phenylmercuric Acetate co-treated with the compound co-treated with 4-(5-benzo(1,3)dioxol-5-yl-4-pyridin-2-yl-1H-imidazol-2-yl)benzamide] results in increased expression of ADAM9 mRNA (PMID 27188386)
- [NOG protein co-treated with mercuric bromide co-treated with the compound co-treated with 4-(5-benzo(1,3)dioxol-5-yl-4-pyridin-2-yl-1H-imidazol-2-yl)benzamide] results in increased expression of ADAMTS1 mRNA (PMID 27188386)
- [NOG protein co-treated with p-Chloromercuribenzoic Acid co-treated with the compound co-treated with 4-(5-benzo(1,3)dioxol-5-yl-4-pyridin-2-yl-1H-imidazol-2-yl)benzamide] results in increased expression of ADAMTS1 mRNA (PMID 27188386)
- [NOG protein co-treated with Phenylmercuric Acetate co-treated with the compound co-treated with 4-(5-benzo(1,3)dioxol-5-yl-4-pyridin-2-yl-1H-imidazol-2-yl)benzamide] results in increased expression of ADAMTS1 mRNA (PMID 27188386)
- [NOG protein co-treated with trichostatin A co-treated with the compound co-treated with 4-(5-benzo(1,3)dioxol-5-yl-4-pyridin-2-yl-1H-imidazol-2-yl)benzamide] results in increased expression of ADAMTS1 mRNA (PMID 27188386)
- [NOG protein co-treated with Valproic Acid co-treated with the compound co-treated with 4-(5-benzo(1,3)dioxol-5-yl-4-pyridin-2-yl-1H-imidazol-2-yl)benzamide] results in increased expression of ADAMTS1 mRNA (PMID 27188386)
- [NOG protein co-treated with mercuric bromide co-treated with the compound co-treated with 4-(5-benzo(1,3)dioxol-5-yl-4-pyridin-2-yl-1H-imidazol-2-yl)benzamide] results in increased expression of ADAMTS12 mRNA (PMID 27188386)
- [NOG protein co-treated with Phenylmercuric Acetate co-treated with the compound co-treated with 4-(5-benzo(1,3)dioxol-5-yl-4-pyridin-2-yl-1H-imidazol-2-yl)benzamide] results in increased expression of ADAMTS12 mRNA (PMID 27188386)
- [NOG protein co-treated with Valproic Acid co-treated with the compound co-treated with 4-(5-benzo(1,3)dioxol-5-yl-4-pyridin-2-yl-1H-imidazol-2-yl)benzamide] results in increased expression of ADAMTS12 mRNA (PMID 27188386)
- [NOG protein co-treated with belinostat co-treated with the compound co-treated with 4-(5-benzo(1,3)dioxol-5-yl-4-pyridin-2-yl-1H-imidazol-2-yl)benzamide] results in increased expression of ADAMTS15 mRNA (PMID 27188386)
- [NOG protein co-treated with Panobinostat co-treated with the compound co-treated with 4-(5-benzo(1,3)dioxol-5-yl-4-pyridin-2-yl-1H-imidazol-2-yl)benzamide] results in increased expression of ADAMTS15 mRNA (PMID 27188386)
- [NOG protein co-treated with Phenylmercuric Acetate co-treated with the compound co-treated with 4-(5-benzo(1,3)dioxol-5-yl-4-pyridin-2-yl-1H-imidazol-2-yl)benzamide] results in increased expression of ADAMTS15 mRNA (PMID 27188386)
- [NOG protein co-treated with trichostatin A co-treated with the compound co-treated with 4-(5-benzo(1,3)dioxol-5-yl-4-pyridin-2-yl-1H-imidazol-2-yl)benzamide] results in increased expression of ADAMTS15 mRNA (PMID 27188386)
- [NOG protein co-treated with Valproic Acid co-treated with the compound co-treated with 4-(5-benzo(1,3)dioxol-5-yl-4-pyridin-2-yl-1H-imidazol-2-yl)benzamide] results in increased expression of ADAMTS15 mRNA (PMID 27188386)
- [NOG protein co-treated with Vorinostat co-treated with the compound co-treated with 4-(5-benzo(1,3)dioxol-5-yl-4-pyridin-2-yl-1H-imidazol-2-yl)benzamide] results in increased expression of ADAMTS15 mRNA (PMID 27188386)
- [NOG protein co-treated with Phenylmercuric Acetate co-treated with the compound co-treated with 4-(5-benzo(1,3)dioxol-5-yl-4-pyridin-2-yl-1H-imidazol-2-yl)benzamide] results in increased expression of ADAMTS16 mRNA (PMID 27188386)
- [NOG protein co-treated with entinostat co-treated with the compound co-treated with 4-(5-benzo(1,3)dioxol-5-yl-4-pyridin-2-yl-1H-imidazol-2-yl)benzamide] results in increased expression of ADAMTS17 mRNA (PMID 27188386)
- [NOG protein co-treated with Panobinostat co-treated with the compound co-treated with 4-(5-benzo(1,3)dioxol-5-yl-4-pyridin-2-yl-1H-imidazol-2-yl)benzamide] results in increased expression of ADAMTS17 mRNA (PMID 27188386)
- [NOG protein co-treated with trichostatin A co-treated with the compound co-treated with 4-(5-benzo(1,3)dioxol-5-yl-4-pyridin-2-yl-1H-imidazol-2-yl)benzamide] results in increased expression of ADAMTS17 mRNA (PMID 27188386)
- [NOG protein co-treated with Valproic Acid co-treated with the compound co-treated with 4-(5-benzo(1,3)dioxol-5-yl-4-pyridin-2-yl-1H-imidazol-2-yl)benzamide] results in increased expression of ADAMTS17 mRNA (PMID 27188386)
- [NOG protein co-treated with Vorinostat co-treated with the compound co-treated with 4-(5-benzo(1,3)dioxol-5-yl-4-pyridin-2-yl-1H-imidazol-2-yl)benzamide] results in increased expression of ADAMTS17 mRNA (PMID 27188386)
- [NOG protein co-treated with Phenylmercuric Acetate co-treated with the compound co-treated with 4-(5-benzo(1,3)dioxol-5-yl-4-pyridin-2-yl-1H-imidazol-2-yl)benzamide] results in increased expression of ADAMTS18 mRNA (PMID 27188386)
- [NOG protein co-treated with methylmercuric chloride co-treated with the compound co-treated with 4-(5-benzo(1,3)dioxol-5-yl-4-pyridin-2-yl-1H-imidazol-2-yl)benzamide] results in increased expression of ADAMTS19 mRNA (PMID 27188386)
- [NOG protein co-treated with Panobinostat co-treated with the compound co-treated with 4-(5-benzo(1,3)dioxol-5-yl-4-pyridin-2-yl-1H-imidazol-2-yl)benzamide] results in increased expression of ADAMTS19 mRNA (PMID 27188386)
- [NOG protein co-treated with trichostatin A co-treated with the compound co-treated with 4-(5-benzo(1,3)dioxol-5-yl-4-pyridin-2-yl-1H-imidazol-2-yl)benzamide] results in increased expression of ADAMTS19 mRNA (PMID 27188386)
- [NOG protein co-treated with Valproic Acid co-treated with the compound co-treated with 4-(5-benzo(1,3)dioxol-5-yl-4-pyridin-2-yl-1H-imidazol-2-yl)benzamide] results in increased expression of ADAMTS19 mRNA (PMID 27188386)
- [NOG protein co-treated with Vorinostat co-treated with the compound co-treated with 4-(5-benzo(1,3)dioxol-5-yl-4-pyridin-2-yl-1H-imidazol-2-yl)benzamide] results in increased expression of ADAMTS19 mRNA (PMID 27188386)
- [NOG protein co-treated with mercuric bromide co-treated with the compound co-treated with 4-(5-benzo(1,3)dioxol-5-yl-4-pyridin-2-yl-1H-imidazol-2-yl)benzamide] results in decreased expression of ADAMTS2 mRNA (PMID 27188386)
- [NOG protein co-treated with Phenylmercuric Acetate co-treated with the compound co-treated with 4-(5-benzo(1,3)dioxol-5-yl-4-pyridin-2-yl-1H-imidazol-2-yl)benzamide] results in decreased expression of ADAMTS2 mRNA (PMID 27188386)
- [NOG protein co-treated with Valproic Acid co-treated with the compound co-treated with 4-(5-benzo(1,3)dioxol-5-yl-4-pyridin-2-yl-1H-imidazol-2-yl)benzamide] results in decreased expression of ADAMTS20 mRNA (PMID 27188386)
- [NOG protein co-treated with trichostatin A co-treated with the compound co-treated with 4-(5-benzo(1,3)dioxol-5-yl-4-pyridin-2-yl-1H-imidazol-2-yl)benzamide] results in increased expression of ADAMTS3 mRNA (PMID 27188386)
- [NOG protein co-treated with Valproic Acid co-treated with the compound co-treated with 4-(5-benzo(1,3)dioxol-5-yl-4-pyridin-2-yl-1H-imidazol-2-yl)benzamide] results in increased expression of ADAMTS3 mRNA (PMID 27188386)
- [NOG protein co-treated with Vorinostat co-treated with the compound co-treated with 4-(5-benzo(1,3)dioxol-5-yl-4-pyridin-2-yl-1H-imidazol-2-yl)benzamide] results in increased expression of ADAMTS3 mRNA (PMID 27188386)
- [NOG protein co-treated with Phenylmercuric Acetate co-treated with the compound co-treated with 4-(5-benzo(1,3)dioxol-5-yl-4-pyridin-2-yl-1H-imidazol-2-yl)benzamide] results in increased expression of ADAMTS5 mRNA (PMID 27188386)
- [NOG protein co-treated with Valproic Acid co-treated with the compound co-treated with 4-(5-benzo(1,3)dioxol-5-yl-4-pyridin-2-yl-1H-imidazol-2-yl)benzamide] results in increased expression of ADAMTS6 mRNA (PMID 27188386)
- [NOG protein co-treated with entinostat co-treated with the compound co-treated with 4-(5-benzo(1,3)dioxol-5-yl-4-pyridin-2-yl-1H-imidazol-2-yl)benzamide] results in decreased expression of ADAMTS9 mRNA (PMID 27188386)
- [NOG protein co-treated with trichostatin A co-treated with the compound co-treated with 4-(5-benzo(1,3)dioxol-5-yl-4-pyridin-2-yl-1H-imidazol-2-yl)benzamide] results in decreased expression of ADAMTS9 mRNA (PMID 27188386)
- [NOG protein co-treated with Valproic Acid co-treated with the compound co-treated with 4-(5-benzo(1,3)dioxol-5-yl-4-pyridin-2-yl-1H-imidazol-2-yl)benzamide] results in decreased expression of ADAMTS9 mRNA (PMID 27188386)
- [NOG protein co-treated with Vorinostat co-treated with the compound co-treated with 4-(5-benzo(1,3)dioxol-5-yl-4-pyridin-2-yl-1H-imidazol-2-yl)benzamide] results in decreased expression of ADAMTS9 mRNA (PMID 27188386)
- [NOG protein co-treated with Phenylmercuric Acetate co-treated with the compound co-treated with 4-(5-benzo(1,3)dioxol-5-yl-4-pyridin-2-yl-1H-imidazol-2-yl)benzamide] results in decreased expression of ADAT2 mRNA (PMID 27188386)
- [NOG protein co-treated with Valproic Acid co-treated with the compound co-treated with 4-(5-benzo(1,3)dioxol-5-yl-4-pyridin-2-yl-1H-imidazol-2-yl)benzamide] results in increased expression of ADCK2 mRNA (PMID 27188386)
- [NOG protein co-treated with Phenylmercuric Acetate co-treated with the compound co-treated with 4-(5-benzo(1,3)dioxol-5-yl-4-pyridin-2-yl-1H-imidazol-2-yl)benzamide] results in decreased expression of ADCY1 mRNA (PMID 27188386)
- [NOG protein co-treated with Valproic Acid co-treated with the compound co-treated with 4-(5-benzo(1,3)dioxol-5-yl-4-pyridin-2-yl-1H-imidazol-2-yl)benzamide] results in decreased expression of ADCY1 mRNA (PMID 27188386)
- [NOG protein co-treated with entinostat co-treated with the compound co-treated with 4-(5-benzo(1,3)dioxol-5-yl-4-pyridin-2-yl-1H-imidazol-2-yl)benzamide] results in decreased expression of ADCY10P1 mRNA (PMID 27188386)
- [NOG protein co-treated with Phenylmercuric Acetate co-treated with the compound co-treated with 4-(5-benzo(1,3)dioxol-5-yl-4-pyridin-2-yl-1H-imidazol-2-yl)benzamide] results in decreased expression of ADCY10P1 mRNA (PMID 27188386)
- [NOG protein co-treated with Valproic Acid co-treated with the compound co-treated with 4-(5-benzo(1,3)dioxol-5-yl-4-pyridin-2-yl-1H-imidazol-2-yl)benzamide] results in decreased expression of ADCY10P1 mRNA (PMID 27188386)
- [NOG protein co-treated with entinostat co-treated with the compound co-treated with 4-(5-benzo(1,3)dioxol-5-yl-4-pyridin-2-yl-1H-imidazol-2-yl)benzamide] results in increased expression of ADCY2 mRNA (PMID 27188386)
- [NOG protein co-treated with mercuric bromide co-treated with the compound co-treated with 4-(5-benzo(1,3)dioxol-5-yl-4-pyridin-2-yl-1H-imidazol-2-yl)benzamide] results in increased expression of ADCY2 mRNA (PMID 27188386)
- [NOG protein co-treated with Phenylmercuric Acetate co-treated with the compound co-treated with 4-(5-benzo(1,3)dioxol-5-yl-4-pyridin-2-yl-1H-imidazol-2-yl)benzamide] results in increased expression of ADCY2 mRNA (PMID 27188386)
- [NOG protein co-treated with Valproic Acid co-treated with the compound co-treated with 4-(5-benzo(1,3)dioxol-5-yl-4-pyridin-2-yl-1H-imidazol-2-yl)benzamide] results in increased expression of ADCY2 mRNA (PMID 27188386)
- [NOG protein co-treated with Phenylmercuric Acetate co-treated with the compound co-treated with 4-(5-benzo(1,3)dioxol-5-yl-4-pyridin-2-yl-1H-imidazol-2-yl)benzamide] results in decreased expression of ADCY7 mRNA (PMID 27188386)
- [NOG protein co-treated with trichostatin A co-treated with the compound co-treated with 4-(5-benzo(1,3)dioxol-5-yl-4-pyridin-2-yl-1H-imidazol-2-yl)benzamide] results in increased expression of ADCY9 mRNA (PMID 27188386)
- [NOG protein co-treated with Valproic Acid co-treated with the compound co-treated with 4-(5-benzo(1,3)dioxol-5-yl-4-pyridin-2-yl-1H-imidazol-2-yl)benzamide] results in increased expression of ADCY9 mRNA (PMID 27188386)
- [NOG protein co-treated with belinostat co-treated with the compound co-treated with 4-(5-benzo(1,3)dioxol-5-yl-4-pyridin-2-yl-1H-imidazol-2-yl)benzamide] results in increased expression of ADCYAP1 mRNA (PMID 27188386)
- [NOG protein co-treated with Panobinostat co-treated with the compound co-treated with 4-(5-benzo(1,3)dioxol-5-yl-4-pyridin-2-yl-1H-imidazol-2-yl)benzamide] results in increased expression of ADCYAP1 mRNA (PMID 27188386)
- [NOG protein co-treated with Vorinostat co-treated with the compound co-treated with 4-(5-benzo(1,3)dioxol-5-yl-4-pyridin-2-yl-1H-imidazol-2-yl)benzamide] results in increased expression of ADCYAP1 mRNA (PMID 27188386)
- [NOG protein co-treated with entinostat co-treated with the compound co-treated with 4-(5-benzo(1,3)dioxol-5-yl-4-pyridin-2-yl-1H-imidazol-2-yl)benzamide] results in increased expression of ADCYAP1R1 mRNA (PMID 27188386)
- [NOG protein co-treated with mercuric bromide co-treated with the compound co-treated with 4-(5-benzo(1,3)dioxol-5-yl-4-pyridin-2-yl-1H-imidazol-2-yl)benzamide] results in decreased expression of ADCYAP1R1 mRNA (PMID 27188386)
- [NOG protein co-treated with Panobinostat co-treated with the compound co-treated with 4-(5-benzo(1,3)dioxol-5-yl-4-pyridin-2-yl-1H-imidazol-2-yl)benzamide] results in increased expression of ADCYAP1R1 mRNA (PMID 27188386)
- [NOG protein co-treated with p-Chloromercuribenzoic Acid co-treated with the compound co-treated with 4-(5-benzo(1,3)dioxol-5-yl-4-pyridin-2-yl-1H-imidazol-2-yl)benzamide] results in decreased expression of ADCYAP1R1 mRNA (PMID 27188386)
- [NOG protein co-treated with Vorinostat co-treated with the compound co-treated with 4-(5-benzo(1,3)dioxol-5-yl-4-pyridin-2-yl-1H-imidazol-2-yl)benzamide] results in increased expression of ADCYAP1R1 mRNA (PMID 27188386)
- [NOG protein co-treated with Phenylmercuric Acetate co-treated with the compound co-treated with 4-(5-benzo(1,3)dioxol-5-yl-4-pyridin-2-yl-1H-imidazol-2-yl)benzamide] results in decreased expression of ADD2 mRNA (PMID 27188386)
- [NOG protein co-treated with Valproic Acid co-treated with the compound co-treated with 4-(5-benzo(1,3)dioxol-5-yl-4-pyridin-2-yl-1H-imidazol-2-yl)benzamide] results in decreased expression of ADD2 mRNA (PMID 27188386)
- [NOG protein co-treated with Vorinostat co-treated with the compound co-treated with 4-(5-benzo(1,3)dioxol-5-yl-4-pyridin-2-yl-1H-imidazol-2-yl)benzamide] results in decreased expression of ADD2 mRNA (PMID 27188386)
- [NOG protein co-treated with entinostat co-treated with the compound co-treated with 4-(5-benzo(1,3)dioxol-5-yl-4-pyridin-2-yl-1H-imidazol-2-yl)benzamide] results in increased expression of ADGRA2 mRNA (PMID 27188386)
- [NOG protein co-treated with Valproic Acid co-treated with the compound co-treated with 4-(5-benzo(1,3)dioxol-5-yl-4-pyridin-2-yl-1H-imidazol-2-yl)benzamide] results in increased expression of ADGRA2 mRNA (PMID 27188386)
- [NOG protein co-treated with Valproic Acid co-treated with the compound co-treated with 4-(5-benzo(1,3)dioxol-5-yl-4-pyridin-2-yl-1H-imidazol-2-yl)benzamide] results in increased expression of ADGRB3 mRNA (PMID 27188386)
- [NOG protein co-treated with entinostat co-treated with the compound co-treated with 4-(5-benzo(1,3)dioxol-5-yl-4-pyridin-2-yl-1H-imidazol-2-yl)benzamide] results in increased expression of ADGRE2 mRNA (PMID 27188386)
- [NOG protein co-treated with Valproic Acid co-treated with the compound co-treated with 4-(5-benzo(1,3)dioxol-5-yl-4-pyridin-2-yl-1H-imidazol-2-yl)benzamide] results in increased expression of ADGRE2 mRNA (PMID 27188386)
- [NOG protein co-treated with belinostat co-treated with the compound co-treated with 4-(5-benzo(1,3)dioxol-5-yl-4-pyridin-2-yl-1H-imidazol-2-yl)benzamide] results in decreased expression of ADGRG1 mRNA (PMID 27188386)
- [NOG protein co-treated with entinostat co-treated with the compound co-treated with 4-(5-benzo(1,3)dioxol-5-yl-4-pyridin-2-yl-1H-imidazol-2-yl)benzamide] results in decreased expression of ADGRG1 mRNA (PMID 27188386)
- [NOG protein co-treated with Panobinostat co-treated with the compound co-treated with 4-(5-benzo(1,3)dioxol-5-yl-4-pyridin-2-yl-1H-imidazol-2-yl)benzamide] results in decreased expression of ADGRG1 mRNA (PMID 27188386)
- [NOG protein co-treated with Phenylmercuric Acetate co-treated with the compound co-treated with 4-(5-benzo(1,3)dioxol-5-yl-4-pyridin-2-yl-1H-imidazol-2-yl)benzamide] results in decreased expression of ADGRG1 mRNA (PMID 27188386)
- [NOG protein co-treated with entinostat co-treated with the compound co-treated with 4-(5-benzo(1,3)dioxol-5-yl-4-pyridin-2-yl-1H-imidazol-2-yl)benzamide] results in increased expression of ADGRG2 mRNA (PMID 27188386)
- [NOG protein co-treated with mercuric bromide co-treated with the compound co-treated with 4-(5-benzo(1,3)dioxol-5-yl-4-pyridin-2-yl-1H-imidazol-2-yl)benzamide] results in decreased expression of ADGRG2 mRNA (PMID 27188386)
- [NOG protein co-treated with p-Chloromercuribenzoic Acid co-treated with the compound co-treated with 4-(5-benzo(1,3)dioxol-5-yl-4-pyridin-2-yl-1H-imidazol-2-yl)benzamide] results in decreased expression of ADGRG2 mRNA (PMID 27188386)
- [NOG protein co-treated with Phenylmercuric Acetate co-treated with the compound co-treated with 4-(5-benzo(1,3)dioxol-5-yl-4-pyridin-2-yl-1H-imidazol-2-yl)benzamide] results in decreased expression of ADGRG2 mRNA (PMID 27188386)
- [NOG protein co-treated with entinostat co-treated with the compound co-treated with 4-(5-benzo(1,3)dioxol-5-yl-4-pyridin-2-yl-1H-imidazol-2-yl)benzamide] results in increased expression of ADGRG6 mRNA (PMID 27188386)
- [NOG protein co-treated with mercuric bromide co-treated with the compound co-treated with 4-(5-benzo(1,3)dioxol-5-yl-4-pyridin-2-yl-1H-imidazol-2-yl)benzamide] results in increased expression of ADGRG6 mRNA (PMID 27188386)
- [NOG protein co-treated with Panobinostat co-treated with the compound co-treated with 4-(5-benzo(1,3)dioxol-5-yl-4-pyridin-2-yl-1H-imidazol-2-yl)benzamide] results in increased expression of ADGRG6 mRNA (PMID 27188386)
- [NOG protein co-treated with Phenylmercuric Acetate co-treated with the compound co-treated with 4-(5-benzo(1,3)dioxol-5-yl-4-pyridin-2-yl-1H-imidazol-2-yl)benzamide] results in increased expression of ADGRG6 mRNA (PMID 27188386)
- [NOG protein co-treated with trichostatin A co-treated with the compound co-treated with 4-(5-benzo(1,3)dioxol-5-yl-4-pyridin-2-yl-1H-imidazol-2-yl)benzamide] results in increased expression of ADGRG6 mRNA (PMID 27188386)
- [NOG protein co-treated with Valproic Acid co-treated with the compound co-treated with 4-(5-benzo(1,3)dioxol-5-yl-4-pyridin-2-yl-1H-imidazol-2-yl)benzamide] results in increased expression of ADGRG6 mRNA (PMID 27188386)
- [NOG protein co-treated with Phenylmercuric Acetate co-treated with the compound co-treated with 4-(5-benzo(1,3)dioxol-5-yl-4-pyridin-2-yl-1H-imidazol-2-yl)benzamide] results in decreased expression of ADGRL1 mRNA (PMID 27188386)
- [NOG protein co-treated with Valproic Acid co-treated with the compound co-treated with 4-(5-benzo(1,3)dioxol-5-yl-4-pyridin-2-yl-1H-imidazol-2-yl)benzamide] results in increased expression of ADGRL2 mRNA (PMID 27188386)
- [NOG protein co-treated with belinostat co-treated with the compound co-treated with 4-(5-benzo(1,3)dioxol-5-yl-4-pyridin-2-yl-1H-imidazol-2-yl)benzamide] results in decreased expression of ADGRL3 mRNA (PMID 27188386)
- [NOG protein co-treated with entinostat co-treated with the compound co-treated with 4-(5-benzo(1,3)dioxol-5-yl-4-pyridin-2-yl-1H-imidazol-2-yl)benzamide] results in decreased expression of ADGRL3 mRNA (PMID 27188386)
- [NOG protein co-treated with Panobinostat co-treated with the compound co-treated with 4-(5-benzo(1,3)dioxol-5-yl-4-pyridin-2-yl-1H-imidazol-2-yl)benzamide] results in decreased expression of ADGRL3 mRNA (PMID 27188386)
- [NOG protein co-treated with trichostatin A co-treated with the compound co-treated with 4-(5-benzo(1,3)dioxol-5-yl-4-pyridin-2-yl-1H-imidazol-2-yl)benzamide] results in decreased expression of ADGRL3 mRNA (PMID 27188386)
- [NOG protein co-treated with Valproic Acid co-treated with the compound co-treated with 4-(5-benzo(1,3)dioxol-5-yl-4-pyridin-2-yl-1H-imidazol-2-yl)benzamide] results in decreased expression of ADGRL3 mRNA (PMID 27188386)
- [NOG protein co-treated with Vorinostat co-treated with the compound co-treated with 4-(5-benzo(1,3)dioxol-5-yl-4-pyridin-2-yl-1H-imidazol-2-yl)benzamide] results in decreased expression of ADGRL3 mRNA (PMID 27188386)
- [NOG protein co-treated with Phenylmercuric Acetate co-treated with the compound co-treated with 4-(5-benzo(1,3)dioxol-5-yl-4-pyridin-2-yl-1H-imidazol-2-yl)benzamide] results in increased expression of ADGRL4 mRNA (PMID 27188386)
- [NOG protein co-treated with Valproic Acid co-treated with the compound co-treated with 4-(5-benzo(1,3)dioxol-5-yl-4-pyridin-2-yl-1H-imidazol-2-yl)benzamide] results in increased expression of ADGRL4 mRNA (PMID 27188386)
- [NOG protein co-treated with methylmercuric chloride co-treated with the compound co-treated with 4-(5-benzo(1,3)dioxol-5-yl-4-pyridin-2-yl-1H-imidazol-2-yl)benzamide] results in decreased expression of ADGRV1 mRNA (PMID 27188386)
- [NOG protein co-treated with Panobinostat co-treated with the compound co-treated with 4-(5-benzo(1,3)dioxol-5-yl-4-pyridin-2-yl-1H-imidazol-2-yl)benzamide] results in decreased expression of ADGRV1 mRNA (PMID 27188386)
- [NOG protein co-treated with Phenylmercuric Acetate co-treated with the compound co-treated with 4-(5-benzo(1,3)dioxol-5-yl-4-pyridin-2-yl-1H-imidazol-2-yl)benzamide] results in decreased expression of ADGRV1 mRNA (PMID 27188386)
- [NOG protein co-treated with Phenylmercuric Acetate co-treated with the compound co-treated with 4-(5-benzo(1,3)dioxol-5-yl-4-pyridin-2-yl-1H-imidazol-2-yl)benzamide] results in increased expression of ADI1 mRNA (PMID 27188386)
- the compound inhibits the reaction [ADIPOQ protein modified form results in increased activity of PPARA protein] (PMID 29991592)
- [NOG protein co-treated with Valproic Acid co-treated with the compound co-treated with 4-(5-benzo(1,3)dioxol-5-yl-4-pyridin-2-yl-1H-imidazol-2-yl)benzamide] results in increased expression of ADK mRNA (PMID 27188386)
- [NOG protein co-treated with mercuric bromide co-treated with the compound co-treated with 4-(5-benzo(1,3)dioxol-5-yl-4-pyridin-2-yl-1H-imidazol-2-yl)benzamide] results in increased expression of ADM mRNA (PMID 27188386)

Compound: dorsomorphin (MeSH C516138)
